IL1RAP (interleukin 1 receptor accessory protein)
Signalling relations curated in SPIKE. Organism: Homo sapiens.

Member of: ILIR1/IL1RAP (complex)
Interacts with: MYD88 [PMID 9374458]; PRPF40A (IP) [PMID 15231748, 16713569]; SIRPA [PMID 12483539]; TICAM2 (Y2H) [PMID 12721283, 17145710]; IRAK1 [PMID 9374458]; TOLLIP (IP) [PMID 10854325, 16713569]